# Hemostatics
KEGG drug group DG02016

## Class
  Blood modifier agent

## Members
  Antifibrinolytic
  DG01540  Plasmin inhibitor
  D00160  Aminocaproic acid (USP/INN); Epsilon-Aminocaproic acid (JAN)  <US>
  D01136  Tranexamic acid (JP19/USP/INN)  <JP/US>
  D07568  Aminomethylbenzoic acid
  DG01990  Serine protease inhibitor
  DG00165  Camostat
  D07606  Camostat (INN)
  D01766  Camostat mesilate (JP19)  <JP>
  DG01896  Nafamostat
  D08240  Nafamostat (INN)
  D01670  Nafamostat mesylate (USAN); Nafamostat mesilate (JP19)  <JP>
  D11100  Sepimostat mesilate (JAN)
  D02971  Aprotinin (USP/INN)
  Blood coagulation accelerant
  DG02013  Blood coagulation factor
  DG00167  Human fibrinogen
  C00393  Fibrinogen
  D08792  Freeze-dried human fibrinogen  <JP>
  DG00170  Blood coagulation factor VIII
  D08798  Freeze-dried human blood-coagulation factor VIII  <JP>
  D05401  Octocog alfa (INN); Octocog alfa (genetical recombination) (JAN)
  D05409  Rurioctocog alfa (genetical recombination) (JAN)  <JP>
  D08232  Moroctocog alfa (INN)
  D10227  Turoctocog alfa (INN); Turoctocog alfa (genetical recombination) (JAN)  <JP>
  D10539  Efraloctocog alfa (genetical recombination) (JAN)  <JP>
  D10758  Turoctocog alfa pegol (genetical recombination) (JAN)  <JP>
  D10759  Damoctocog alfa pegol (INN); Damoctocog alfa pegol (genetical recombination) (JAN)  <JP>
  D10760  Rurioctocog alfa pegol (genetical recombination) (JAN)  <JP>
  D10771  Octocog beta (genetical recombination) (JAN)  <JP>
  D10818  Lonoctocog alfa (INN); Lonoctocog alfa (genetical recombination) (JAN)  <JP>
  D10830  Efmoroctocog alfa (INN)
  D10831  Susoctocog alfa (INN); Susoctocog alfa (genetical recombination) (JAN)  <JP>
  D10842  Simoctocog alfa (INN); Simoctocog alfa (genetical recombination) (JAN)  <JP>
  D12441  Efanesoctocog alfa (INN); Efanesoctocog alfa (genetical recombination) (JAN)  <JP>
  DG00171  Blood coagulation factor IX
  D08797  Freeze-dried human blood-coagulation factor IX  <JP/US>
  D08794  Human blood-coagulation factor IX complex, dried  <JP>
  D05201  Nonacog alfa (USAN/INN); Nonacog alfa (genetical recombination) (JAN)  <JP>
  D10401  Trenonacog alfa (USAN/INN)
  D10538  Nonacog gamma (INN); Nonacog gamma (genetical recombination) (JAN)
  D10757  Nonacog beta pegol (INN); Nonacog beta pegol (genetical recombination) (JAN)  <JP>
  D10770  Albutrepenonacog alfa (INN); Albutrepenonacog alfa (genetical recombination) (JAN)  <JP>
  D10522  Eftrenonacog alfa (INN); Eftrenonacog alfa (genetical recombination) (JAN)  <JP>
  DG00172  Blood coagulation factor VII
  D00172  Eptacog alfa (INN); Eptacog alfa (activated) (genetical recombination) (JAN)  <JP/US>
  D10139  Vatreptacog alfa (activated) (genetical recombination) (JAN); Vatreptacog alfa (activated) (INN)
  D08802  Human blood-coagulation factor XIII fraction, dried  <JP>
  D08681  Vonicog alfa (USAN); Vonicog alfa (genetical recombination) (JAN)  <JP>
  D10532  Catridecacog (INN); Catridecacog (genetical recombination) (JAN)  <JP>
  D12434  Valoctocogene roxaparvovec (USAN/INN)
  D12500  Etranacogene dezaparvovec (USAN/INN)  <US>
  D12908  Fidanacogene elaparvovec (USAN/INN)
  DG01603  Vitamin K
  D00148  Phytonadione (JP19/USP); Phytomenadione (INN)  <JP/US>
  DG00166  Menadione
  D02335  Menadione (USP)
  D08177  Menadione sodium bisulfite (INN)
  D00100  Menatetrenone (JP19/INN)  <JP>
  DG01602  Menadiol
  D08175  Menadiol (BAN)
  D04908  Menadiol sodium diphosphate (USP)
  D08176  Menadiol sodium sulfate (INN)
  DG00169  Thrombin
  D00090  Thrombin (JP19/USP/INN)  <JP/US>
  D09016  Thrombin alfa (USAN/INN)
  D03331  Hemocoagulase (JAN)
  D01282  Ethamsylate (USAN); Etamsylate (JAN/INN)
  Carbazochrome
  D01864  Carbazochrome (JAN/INN)
  D01525  Carbazochrome sodium sulfonate hydrate (JP19)  <JP>
  D02276  Ethanolamine oleate (USAN); Monoethanolamine oleate (JAN)  <JP/US>
  D01993  Polidocanol (JAN)  <JP/US>
  D03272  Adrenochrome monoaminoguanidine mesilate hydrate (JAN)
